yjbK to cwlQ operon
Bacillus subtilis 168, SubtiWiki

Genes in order:
1. yjbK (BSU_11580): unknown
2. cwlQ (BSU_11570): lytic transglycosylase
